# Monofucosyllactoisooctaosylceramide
KEGG glycan G04561
Also called: (Gal)4 (Glc)1 (GlcNAc)3 (LFuc)1 (Cer)1

## Properties
- Mass: 1566.4 (Cer)
- Composition: (Gal)4 (Glc)1 (GlcNAc)3 (LFuc)1 (Cer)1

## Reactions
- GDP-L-fucose + iso-nLc8Cer <=> GDP + Monofucosyllactoisooctaosylceramide (R06085, EC 2.4.1.69)
- GDP-L-fucose + Monofucosyllactoisooctaosylceramide <=> GDP + G00079 (R06086, EC 2.4.1.69)

## Cross-references
- CCSD
- GlyTouCan: G98900YM
- JCGGDB: JCGG-STR001638
